Suppression of IFN-induced Jak-STAT signaling in hepatitis C
Induction and Evasion of Innate Antiviral Responses by Hepatitis C Virus. Stanley M. Lemon. J Biol Chem. 2010 Jul 23;285(30):22741-22747. PMC2906263, F3

Suppression of IFN-induced Jak-STAT signaling in hepatitis C. Type I (IFN-α/β) and III (IFN-λ) IFNs initiate signaling by binding to distinct heterodimeric receptors on the plasma membrane but then signal through a common pathway involving Tyk-2 and Jak-1 phosphorylation of STAT1 and STAT2 and subsequent recruitment of IRF9 to form the transcription factor ISGF3, which stimulates transcription of ISGs under the control of IFN-stimulated response elements. The HCV core protein may confound these responses by interacting directly with STAT1, whereas endoplasmic reticulum stress within infected cells may induce PP2A activity that acts indirectly through PRMT1 and PIAS to suppress signaling. Type I IFN signaling may also be impeded by induction of USP18 that interacts directly with the IFNAR2 subunit of the IFNAR. See text for details. ISRE, IFN-stimulated response element.

Text mining of the figure suggests these Homo sapiens genes: USP18, SOCS3, JAK1, TYK2, IRF9, PRMT1, IFNAR2, IFNAR1, IFNLR1
